Pathway figure: Several types of TG2-containing adhesive / signaling complexes present on the cell surface
Paper: Extracellular TG2: emerging functions and regulation. Alexey M. Belkin. FEBS J. ;278(24):4704-4716. PMC3228878, F1
Candidate Homo sapiens genes, from OCR of the figure and alias matching: LRP1, LRP6, LRP5, AKT1, SRC, CTNNB1, RHOA
Candidate Mus musculus genes, from OCR of the figure and alias matching: Lrp1, Lrp6, Lrp5, ba, Akt1, Src, Ctnnb1, Rhoa

Caption: Several types of TG2-containing adhesive / signaling complexes present on the cell surface. Solid black lines indicate TG2-mediated activation of cytoplasmic targets by transmembrane signaling receptors. Dotted black line marks binding of activated PKCα to the integrin cytoplasmic tails, which causes their redistribution on the cell surface. Red dashed line outlines the activation of syndecan-2 by intracellular PKCα, and green dashed line - syndecan-2-mediated activation of ROCK, which induces stress fiber and focal adhesion formation. Blue dashed line marks nuclear translocation of β-catenin which leads to its complex formation with Tcf/Lef and activation of gene transcription. Curved black line indicates the principal pathway of surface TG2 internalization.
